Organism: Homo sapiens

Ligands in cell-cell communication lists:
GDF9 (Growth/differentiation factor 9): listed by Baccin 2019 (via LIANA), Cellinker (via LIANA), EMBRACE (via LIANA), LIANA consensus, LRdb, NicheNet v2, OmniPath ligrecextra, Ramilowski 2015, iTALK; literature supported; PMID 16169070

Receptor: FXYD6
Protein name: FXYD domain-containing ion transport regulator 6